# XRD-0394
Type: synthetic organic

Targets:
1. ATM serine/threonine kinase [ATM] (inhibitor, inhibition; pIC50 8.6; human)
2. phosphatidylinositol-4,5-bisphosphate 3-kinase catalytic subunit alpha [PIK3CA] (inhibitor, inhibition; pIC50 7.8; human)
3. phosphatidylinositol-4,5-bisphosphate 3-kinase catalytic subunit delta [PIK3CD] (inhibitor, inhibition; pIC50 7.1; human)
4. protein kinase, DNA-activated, catalytic subunit [PRKDC] (inhibitor, inhibition; pIC50 9.2; human)